A KEGG ortholog group

Functional classification:
- KEGG Orthology (KO) > Brite Hierarchies > Protein families: genetic information processing > Mitochondrial biogenesis
- Mitochondrial biogenesis > Mitochondrial quality control factors > Mitochondrial respiratory chain complex assembly factors > Complex-V assembly factors

The ortholog described above: 6.8 kDa mitochondrial proteolipid
KEGG ortholog K18193
Symbol: MP68, MLQ

Genes in model organisms:
- Homo sapiens (human): 112268080, ATP5MJ
- Mus musculus (house mouse): Gm32936, Gm48175, Atp5mj
- Rattus norvegicus (rat): Atp5mj
- Danio rerio (zebrafish): atp5mj

References:
- Meyer B et al. Identification of two proteins associated with mammalian ATP synthase. Mol Cell Proteomics 6:1690-9 (2007) doi:10.1074/mcp.M700097-MCP200
